Reaction catalysed:
- 4-methylphenol + 4 oxidized [azurin] + H2O = 4 reduced [azurin] + 4-hydroxybenzaldehyde + 4 H(+)
Rhea reactions: 4-methylphenol + 4 oxidized [azurin] + H2O = 4 reduced [azurin] + 4-hydroxybenzaldehyde + 4 H(+) (RHEA:15141)
Cofactors recorded on its proteins: FAD (1)
Pathways recorded on its proteins:
- Aromatic compound metabolism; p-cresol degradation (1)

Swiss-Prot proteins (1 in 1 organisms):
- Pseudomonas putida (Arthrobacter siderocapsulatus): pchF (P09788)

This is EC 1.17.9.1, 4-methylphenol dehydrogenase (hydroxylating).
Other names: 4-cresol dehydrogenase (hydroxylating); p-cresol-(acceptor) oxidoreductase (hydroxylating); p-cresol methylhydroxylase
Class: Oxidoreductases (EC 1.-.-.-) > Acting on CH or CH2 groups (EC 1.17.-.-) > With a copper protein as acceptor (EC 1.17.9.-)
Comments:
- This bacterial enzyme contains a flavin (FAD) subunit and a cytochrome c subunit.
- The flavin subunit abstracts two hydrogen atoms from the substrate, forming a quinone methide intermediate, then hydrates the latter at the benzylic carbon with a hydroxyl group derived from water.
- The protons are lost to the bulk solvent, while the electrons are passed to the heme on the cytochrome subunit, and from there to azurin, a small copper-binding protein that is co-localized with the enzyme in the periplasm.
- The first hydroxylation forms 4-hydroxybenzyl alcohol; a second hydroxylation converts this into 4-hydroxybenzaldehyde.
- Formerly EC 1.17.99.1.
